Enzyme: 3-hydroxybenzoate 6-monooxygenase
EC 1.14.13.24
Class: Oxidoreductases > Acting on paired donors, with incorporation or reduction of molecular oxygen > With NADH or NADPH as one donor, and incorporation of one atom of oxygen into the other donor
Systematic name: 3-hydroxybenzoate,NADH:oxygen oxidoreductase (6-hydroxylating)
Also called: 3-hydroxybenzoate 6-hydroxylase; m-hydroxybenzoate 6-hydroxylase; 3-hydroxybenzoic acid-6-hydroxylase

Reaction
3-hydroxybenzoate + NADH + H+ + O2 = 2,5-dihydroxybenzoate + NAD+ + H2O

Reactions in KEGG
3-Hydroxybenzoate + Oxygen + NADH + H+ <=> 2,5-Dihydroxybenzoate + NAD+ + H2O (R02589)

Substrates
3-hydroxybenzoate; NADH; H+; O2

Products
2,5-dihydroxybenzoate; NAD+; H2O

Pathways
Benzoate degradation (map00362)
Microbial metabolism in diverse environments (map01120)

Comment
A flavoprotein (FAD). Acts also on a number of analogues of 3-hydroxybenzoate substituted in the 2, 4, 5 and 6 positions; NADPH can act instead of NADH, but more slowly.

Orthologs
3-hydroxybenzoate 6-monooxygenase (nagX, K22270)

History
EC 1.14.13.24 created 1984

References
Groseclose EE et al. 3-Hydroxybenzoate 6-hydroxylase from Pseudomonas aeruginosa. Biochem Biophys Res Commun 55:897-903 (1973) PMID:4357436
